Influence of Tc-axin and Tc-pangolin on canonical Wnt signaling and role of Wnt signaling in axis formation in the bilateria
Asymmetrically expressed axin required for anterior development in Tribolium. Jinping Fu, et al. Proc Natl Acad Sci U S A. 2012 May 15;109(20):7782-7786. PMC3356623, Fig. 6

Influence of Tc-axin and Tc-pangolin on canonical Wnt signaling and role of Wnt signaling in axis formation in the bilateria. (A) In the absence of Wnt ligands, the destruction complex marks β-catenin/Armadillo protein for degradation. TCF/Pangolin is bound to enhancers of Wnt-responsive genes and represses transcription by recruiting corepressors. (B) After binding of the Wnt ligand to the receptor, the destruction complex is disassembled leading to transport of β-catenin/Armadillo to the nucleus, where it activates Wnt targets by binding to TCF/pangolin. (C) Loss of TCF/pangolin leads to derepression of Wnt target genes. This effect is independent of β-catenin and other upstream factors (shaded in gray). (D) In axin RNAi, the destruction complex cannot form. Hence, canonical Wnt targets are activated by β-catenin/Armadillo binding to TCF/Pangolin; this is independent of upstream events (shaded in gray). (E) Throughout bilateria and their sister group, the hydrozoa, posterior activity, and anterior repression of canonical Wnt signaling have been shown to be essential for axis formation. Based on Drosophila data, insects have been regarded as an exception because Wnt activity is not required for axis formation. Previous data from Tribolium showed that it is required for posterior elongation. Here, we show that canonical Wnt signaling needs to be repressed for anterior patterning. Y, functional or expression data indicating involvement of the Wnt pathway; N, data not supporting involvement of Wnt pathway; ?, no data. Information in E is based on refs. and and references therein.

Text mining of the figure suggests these Homo sapiens genes: WG, APC, CTNNB1
